Relations of Homo sapiens KIR3DL1 in PhosphoSitePlus, through Pathway Commons

KIR3DL1 has its phosphorylation controlled by CSNK1D [PMID 17911614]; CSNK2A1 [PMID 17911614]; PRKCA [PMID 17911614]; PRKCB [PMID 17911614]; PRKCE [PMID 17911614]; PRKCG [PMID 17911614].